Automatic matches of the figure's words to Homo sapiens gene names (unchecked): TFEB, TF, SIRT1, MTOR, BNIP3

Caption: Exercise-induced autophagy signaling. During muscle contraction, levels of calcium, NAD+, AMP, and ROS increase. These molecular messengers activate their respective downstream effectors, CaMK/calcineurin, SIRT1, AMPK, and p38. These, in turn, initiate both acute autophagy and potentiate a longer term transcriptional program. AMPK can lead to the activation of the autophagy induction complex by ULK1 phosphorylation, as well as inhibition of mTOR, which normally acts to block autophagy. Autophagy induction is followed by nucleation and expansion of the autophagosome mediated by the beclin-1 complex and the lipidation of LC3 to LC3-II by a series of conjugation reactions by a series of autophagy-related proteins we termed the LC3 lipidation complex. The beclin-1 complex can also be antagonized by Bcl-2. During the cargo selection process, dysfunctional organelles (such as mitochondria) or protein aggregates are tagged for degradation by ubiquitin (Ub) and are subsequently recognized by the adaptor protein p62, which binds to Ub and coalesces the materials to be degraded into the growing autophagosome by interacting with LC3. Mitochondria can be tagged for degradation by ubiquitination of substrates on the outer mitochondrial membrane by the E3 Ub ligase parkin, or by mitochondria-specific receptors BNIP3/L, independent of Ub. The precise mechanism of cargo selection following exercise is yet to be elucidated. Once the cargo is engulfed, the mature autophagosome is sealed and delivered to the lysosome. The two then fuse together, and the contents are degraded by various hydrolases within the lysosomal lumen. Basic building blocks, such as animo acids (AAs) are then released and can negatively feed back on the pathway by reactivating mTOR. Long-term potentiation of an autophagy transcriptional pathway also occurs with exercise. Calcineurin can dephosphorylate the master regulator of the autophagy-lysosome system, TFEB, and allow its localization into the nucleus. p38 and ROS can also induce a p53-mediated transcriptional program, although that is yet to be confirmed. AMPK, p38, and SIRT1 can also activate FoxO-dependent gene transcription. Moreover, CaMK and calcineurin induce PGC-1α expression, while SIRT1, AMPK, and p38 upregulate PGC-1α activity. Once active in the nucleus, PGC-1α co-activates transcription factors, resulting in the increased expression of autophagy and lysosomal genes. See text for definition of acronyms.
Paper: The regulation of autophagy during exercise in skeletal muscle. Anna Vainshtein, et al. J Appl Physiol (1985). 2016 Mar 15;120(6):664-673. PMC4796178, F1
Pathway figure: Exercise-induced autophagy signaling
